Organism: Aliivibrio fischeri (strain ATCC 700601 / ES114) (Vibrio fischeri)

Sub-pathway: CDP-diacylglycerol from sn-glycerol 3-phosphate
Step 1 of 3: Glycerol-3-phosphate acyltransferase, gene plsB (VF_2443), UniProt Q5E208, EC 2.3.1.15
  sn-glycerol 3-phosphate + an acyl-CoA = a 1-acyl-sn-glycero-3-phosphate + CoA [RHEA:15325]
  Location: Cell inner membrane; Peripheral membrane protein; Cytoplasmic side
  Evidence for the pathway: by sequence model

Pathway: CDP-diacylglycerol biosynthesis (phospholipid metabolism) in Aliivibrio fischeri (strain ATCC 700601 / ES114) (Vibrio fischeri).
